Ortholog: effector protein SidI
KEGG ortholog K15491
Symbol: sidI

Pathways:
  Legionellosis (map05134)
